A KEGG ortholog group

Pathways:
* Viral genome structure (map03230)
* Viral replication (map03240)
* Virion - Coronavirus (map03262)
* Coronavirus disease - COVID-19 (map05171)

Functional classification:
* KEGG Orthology (KO) > Brite Hierarchies > Viral protein families > Viral proteins
* Viral proteins > +ssRNA viruses > Coronavirus

The ortholog described above: SARS coronavirus non-structural protein 10
KEGG ortholog K25020
Symbol: nsp10

References:
* Yoshimoto FK. The Proteins of Severe Acute Respiratory Syndrome Coronavirus-2 (SARS CoV-2 or n-COV19), the Cause of COVID-19. Protein J 39:198-216 (2020) doi:10.1007/s10930-020-09901-4
